NFKBIB (Homo sapiens): relations recorded in Comparative Toxicogenomics Database
Gene-to-gene relations here were derived automatically, often by joining two papers through a shared chemical. They need not mean that one gene acts on the other.

NFKBIB controls expression of APOA1 [PMID 31842455].
NFKBIB has its expression controlled by INS [PMID 28628672]; LCN2 [PMID 24570342].
NFKBIB has its state changed by ADIPOQ [PMID 19081562, 29389661, 32088792]; AKR1C3 [PMID 19010312, 20036328, 29389661, 32088792]; BMP15 [PMID 22366471, 29389661, 32088792]; BMP2 [PMID 23313114, 29389661, 32088792]; CGA [PMID 19501113, 20378682, 22451503, 29389661, 32088792]; CGB3 [PMID 8263139, 18191855, 19368227, 20130263, 22429990, 22461451 and 3 more]; CGB5 [PMID 8263139, 18191855, 19368227, 20130263, 22429990, 22461451 and 3 more]; CGB8 [PMID 8263139, 18191855, 19368227, 20130263, 22429990, 22461451 and 3 more]; COMT [PMID 15288375, 29389661, 32088792]; CYP19A1 [PMID 9435150, 16024248, 16030167, 16054388, 16569475, 21259292 and 5 more]; CYP1A1 [PMID 29389661, 31374317, 32088792]; CYP1B1 [PMID 15322261, 19666078]; CYP2C19 [PMID 9714305, 29389661, 32088792]; ESR1 [PMID 16061840, 29389661, 32088792]; ESRRA [PMID 20351196, 29389661, 32088792]; FGF8 [PMID 29389661, 32088792]; FGF9 [PMID 22798350, 29389661, 32088792]; FSHB [PMID 8263139, 17028438, 18535249, 19081562, 19501113, 22067323 and 13 more]; GDF9 [PMID 22366471, 29389661, 32088792]; HSD17B1 [PMID 16054388, 18855374, 29389661, 32088792]; HSD17B12 [PMID 16166196, 17280614, 17641292, 29389661, 32088792]; HSD17B2 [PMID 16054388, 29389661, 32088792]; HSD17B4 [PMID 16054388, 29389661, 32088792]; HSD17B7 [PMID 16054388, 29389661, 32088792]; IGF1 [PMID 17656051, 19081562, 21239528, 21315524, 22798350, 23152920 and 3 more].
NFKBIB has its state changed by IGF2 [PMID 24055520, 29389661, 32088792]; LHB [PMID 8263139, 19394185, 23433069, 29389661, 32088792]; NAMPT [PMID 23315983, 29389661, 32088792]; PRL [PMID 2943108, 12650681, 29389661, 32088792]; SULT1E1 [PMID 29389661, 32088792]; TGFB1 [PMID 18635743, 29389661, 32088792]; TNF [PMID 16030167, 29389661, 32088792].
NFKBIB is affected by (-)-epigallocatechin 3-gallate [PMID 22079256]; 17beta-estradiol [PMID 29389661, 32088792]; 17beta-hydroxy-17-methylestra-4,9,11-trien-3-one [PMID 28751236]; 3-isobutyl-1-methyl-7H-xanthine [PMID 28628672]; Arsenic Trioxide [PMID 19769630, 20471514]; Copper [PMID 24690739]; L-cysteine [PMID 10381628]; LY294002 [PMID 30452899]; N(alpha)-methyl-L-tryptophan [PMID 31054353]; N-acetyl-L-cysteine [PMID 10381628, 30452899]; N-tosyl-L-phenylalanyl chloromethyl ketone [PMID 10381628]; Resveratrol [PMID 17055343]; Selenium [PMID 19244175]; Vitamin E [PMID 19244175]; acetylsalicylic acid [PMID 14753751, 15036249]; acrolein [PMID 32699268]; acrylamide [PMID 28959563, 32763439]; aflatoxin B1 [PMID 30157460]; all-trans-retinoic acid [PMID 18280257]; alpha-pinene [PMID 32699268]; apigenin [PMID 15322261]; aristolochic acid A [PMID 33212167]; azoxystrobin [PMID 33512557]; baicalein [PMID 21803068]; benzene [PMID 19162166].
NFKBIB is affected by benzo[a]pyrene [PMID 20064835, 22228805, 30157460]; benzo[e]pyrene [PMID 30157460]; bisphenol A [PMID 19371625, 25181051, 28751236, 29389661, 31601247]; bisphenol F [PMID 28628672]; bortezomib [PMID 15543232, 20977926, 25913414]; casticin [PMID 27862857]; chromium(6+) [PMID 30690063]; cyclosporin A [PMID 25562108]; cylindrospermopsin [PMID 24921660]; cyproterone acetate [PMID 28751236]; deoxynivalenol [PMID 22846391, 35307453]; dexamethasone [PMID 28628672]; disulfiram [PMID 24690739]; doxorubicin [PMID 29803840]; fenpyroximate [PMID 33512557]; gallic acid [PMID 21420233]; homocysteine [PMID 17586618]; hydrogen peroxide [PMID 14753751]; indometacin [PMID 28628672]; lead(0) [PMID 19921347]; lipopolysaccharide [PMID 10820281, 11543732, 15907790, 16890772, 16934299, 17855110 and 3 more]; luteolin [PMID 15322261]; mangiferin [PMID 21420233]; methapyrilene [PMID 30157460]; methyl methanesulfonate [PMID 23649840].
NFKBIB is affected by naphthoquinone [PMID 23811387]; nickel atom [PMID 25583101]; o-anisidine [PMID 28089782]; ozone [PMID 32699268, 35430440]; paracetamol [PMID 26690555]; picoxystrobin [PMID 33512557]; pioglitazone [PMID 17055343]; potassium chromate [PMID 22079256, 22714537]; rotenone [PMID 33512557]; sodium arsenite [PMID 11835400, 24570342]; sulforaphane [PMID 16890772]; sunitinib [PMID 31533062]; tamoxifen [PMID 23665804]; vanadyl sulfate [PMID 10521501]; volatile organic compound [PMID 32699268]; zinc sulfate [PMID 12756304].
NFKBIB is in a complex with AR; ESR1; NFKBIA [PMID 14743216].